Ccdc22 (MGI:MGI:1859608)
Organism: Mus musculus
Type: Gene Ontology causal activity model

Annotated activities:
- Ccdc22 acts causally upstream of or within regulation of plasma lipoprotein particle levels [PMID 26965651]
- Ccdc22 acts causally upstream of or within cholesterol homeostasis [PMID 26965651]